Caption: Main mechanisms involved in MAMs development and their role in tumor cell progression. (A). Calcium homeostasis is crucial to promote cell survival. A reduced flow of Ca2+ into mitochondria blunts Oxphos activity, thus, reducing ATP production. Moreover, Ca2+ induces the glycolytic pathway (Warburg effect), which eventually support cancer cells’ survival and proliferation. (B) Mitochondria fusion and fission programs are strictly controlled to be balanced in a physiological condition. However, during cancer progression, ER mediates mitochondria fission and shifts the equilibrium towards the fragmentation process. DRP1 and MFN2 are the main proteins involved in this context—the former enhances fission while the latter regulates mitochondrial fusion. (C) Tumor cells’ survival depends on the ER-mitochondria distance. Apoptosis happens as a consequence of their proximity, while a greater distance is associated with cell survival, as shown for Tpm, Nogo-B/Reticulon, and FATE1 proteins. (D) ER-mitochondrion tethering alters mitochondrial lipid composition. Specifically, their binding increases cholesterol levels, boosting up aerobic glycolysis and reducing Oxphos activity.
Paper: “The Loss of Golden Touch”: Mitochondria-Organelle Interactions, Metabolism, and Cancer. Matteo Audano, et al. Cells. 2020 Nov;9(11):2519. PMC7700504, F2
Pathway figure: Main mechanisms involved in MAMs development and their role in tumor cell progression
